Organism: Acinetobacter baumannii (strain AB307-0294)

Sub-pathway: AMP from ADP
Step 1 of 1: Adenylate kinase, gene adk (ABBFA_002586), UniProt B7GXT4, EC 2.7.4.3
  AMP + ATP = 2 ADP [RHEA:12973]
  Location: Cytoplasm
  Function: Catalyzes the reversible transfer of the terminal phosphate group between ATP and AMP. Plays an important role in cellular energy homeostasis and in adenine nucleotide metabolism.
  Evidence for the pathway: by sequence model

Pathway: AMP biosynthesis via salvage pathway (purine metabolism) in Acinetobacter baumannii (strain AB307-0294).
